Peptidoglycan biosynthesis in Streptococcus pneumoniae (strain P1031)

Class: Cell wall biogenesis

Member: D-alanine--D-alanine ligase, gene ddl (SPP_1689), UniProt C1CM10, EC 6.3.2.4
  2 D-alanine + ATP = D-alanyl-D-alanine + ADP + phosphate + H(+) [RHEA:11224]
  Cofactors: Mg(2+), Mn(2+)
  Location: Cytoplasm
  Evidence for the pathway: by sequence model
Member: Phospho-N-acetylmuramoyl-pentapeptide-transferase, gene mraY (SPP_0371), UniProt C1CIK1, EC 2.7.8.13
  UDP-N-acetyl-alpha-D-muramoyl-L-alanyl-gamma-D-glutamyl-L-lysyl-D-alanyl-D-alanine + di-trans,octa-cis-undecaprenyl phosphate = Mur2Ac(oyl-L-Ala-gamma-D-Glu-L-Lys-D-Ala-D-Ala)-di-trans,octa-cis-undecaprenyl diphosphate + UMP [RHEA:21920]
  Cofactors: Mg(2+)
  Location: Cell membrane; Multi-pass membrane protein
  Evidence for the pathway: by sequence model
Member: UDP-N-acetylenolpyruvoylglucosamine reductase, gene murB (SPP_1409), UniProt C1CL98, EC 1.3.1.98
  UDP-N-acetyl-alpha-D-muramate + NADP(+) = UDP-N-acetyl-3-O-(1-carboxyvinyl)-alpha-D-glucosamine + NADPH + H(+) [RHEA:12248]
  Cofactors: FAD
  Location: Cytoplasm
  Evidence for the pathway: by sequence model
Member: UDP-N-acetylmuramate--L-alanine ligase, gene murC (SPP_1541), UniProt C1CLL9, EC 6.3.2.8
  UDP-N-acetyl-alpha-D-muramate + L-alanine + ATP = UDP-N-acetyl-alpha-D-muramoyl-L-alanine + ADP + phosphate + H(+) [RHEA:23372]
  Location: Cytoplasm
  Function: Cell wall formation.
  Evidence for the pathway: by sequence model
Member: UDP-N-acetylmuramoylalanine--D-glutamate ligase, gene murD (SPP_0707), UniProt C1CJF2, EC 6.3.2.9
  UDP-N-acetyl-alpha-D-muramoyl-L-alanine + D-glutamate + ATP = UDP-N-acetyl-alpha-D-muramoyl-L-alanyl-D-glutamate + ADP + phosphate + H(+) [RHEA:16429]
  Location: Cytoplasm
  Evidence for the pathway: by sequence model
Member: UDP-N-acetylglucosamine--N-acetylmuramyl-(pentapeptide) pyrophosphoryl-undecaprenol N-acetylglucosamine transferase, gene murG (SPP_0708), UniProt C1CJF3, EC 2.4.1.227
  Mur2Ac(oyl-L-Ala-gamma-D-Glu-L-Lys-D-Ala-D-Ala)-di-trans,octa-cis-undecaprenyl diphosphate + UDP-N-acetyl-alpha-D-glucosamine = beta-D-GlcNAc-(1->4)-Mur2Ac(oyl-L-Ala-gamma-D-Glu-L-Lys-D-Ala-D-Ala)-di-trans,octa-cis-undecaprenyl diphosphate + UDP + H(+) [RHEA:23192]
  Location: Cell membrane; Peripheral membrane protein; Cytoplasmic side
  Evidence for the pathway: by sequence model
Member: Glutamate racemase, gene murI (SPP_1881), UniProt C1CMJ1, EC 5.1.1.3
  L-glutamate = D-glutamate [RHEA:12813]
  Function: Provides the (R)-glutamate required for cell wall biosynthesis.
  Evidence for the pathway: by sequence model
